EC 3.5.1.93, glutaryl-7-aminocephalosporanic-acid acylase (SABIO-RK enzyme)
Other names: (7R)-7-(4-carboxybutanamido)cephalosporanate amidohydrolase; 7beta-(4-carboxybutanamido)cephalosporanic acid acylase; cephalosporin C acylase; glutaryl-7-ACA acylase; CA; GCA; GA; cephalosporin acylase; glutaryl-7-aminocephalosporanic acid acylase; GL-7-ACA acylase
Class: Hydrolases > Acting on carbon-nitrogen bonds, other than peptide bonds > In linear amides

Reactions measured:
- H2O + (7R)-7-(4-Carboxybutanamido)cephalosporanate <-> Glutarate + 7-Aminocephalosporanic acid